Reaction: methylamine + H2O2 + phosphonoacetaldehyde = 2-(methylaminoethyl)phosphonate + O2 + H2O
Mass and charge balanced.
Compounds:
- methylamine (MNXM255; chebi:59338), CH6N, charge 1, SMILES [H]C([H])([H])[N+]([H])([H])[H]
- H2O2 (MNXM732620; chebi:16240), H2O2, charge 0, SMILES [H]OO[H]
- phosphonoacetaldehyde (MNXM803; chebi:58383), C2H4O4P, charge -1, SMILES O=CCP(=O)([O-])O
- 2-(methylaminoethyl)phosphonate (MNXM6736; chebi:231835), C3H10NO3P, charge 0, SMILES C[NH2+]CCP(=O)([O-])O
- O2 (MNXM735438; chebi:15379), O2, charge 0, SMILES O=O
- H2O (WATER; mnx:WATER), H2O, charge 0, SMILES [H]O[H]

The same reaction in each source database:
- Rhea: 2-(methylaminoethyl)phosphonate + O2 + H2O = phosphonoacetaldehyde + methylamine + H2O2

Names: 2-(methylaminoethyl)phosphonate oxidase
EC numbers: 1.5.3.27 (2-(methylaminoethyl)phosphonate oxidase)
Source identifiers: Rhea 81239
MetaNetX MNXR203323
